Reaction: NADH (MNXM10) + H(+) (MNXM1) + 3-phenylpyruvate (MNXM730221) = (S)-3-phenyllactate (MNXM726663) + NAD(+) (MNXM8)
Mass and charge balanced.
Compounds:
- NADH (MNXM10; chebi:57945), C21H27N7O14P2, charge -2, SMILES NC(=O)C1=CN([C@@H]2O[C@H](COP(=O)([O-])OP(=O)([O-])OC[C@H]3O[C@@H](N4C=NC5=C4N=CN=C5N)[C@H](O)[C@@H]3O)[C@@H](O)[C@H]2O)C=CC1
- H(+) (MNXM1; mnx:PROTON), H, charge 1, SMILES [H+]
- 3-phenylpyruvate (MNXM730221; chebi:18005), C9H7O3, charge -1, SMILES O=C([O-])C(=O)CC1=CC=CC=C1
- (S)-3-phenyllactate (MNXM726663; chebi:32979), C9H9O3, charge -1, SMILES O=C([O-])[C@@H](O)CC1=CC=CC=C1
- NAD(+) (MNXM8; chebi:57540), C21H26N7O14P2, charge -1, SMILES NC(=O)C1=CC=C[N+]([C@@H]2O[C@H](COP(=O)([O-])OP(=O)([O-])OC[C@H]3O[C@@H](N4C=NC5=C4N=CN=C5N)[C@H](O)[C@@H]3O)[C@@H](O)[C@H]2O)=C1

The same reaction in each source database:
- SABIO-RK: NADH + H+ + Phenylpyruvate = NAD+ + L-Phenyllactate

Names: (S)-malate dehydrogenase (NAD(+), oxaloacetate-forming)
EC numbers: 1.1.1.37 ((S)-malate dehydrogenase (NAD(+), oxaloacetate-forming))
Source identifiers: SABIO-RK 15071
MetaNetX MNXR172850
